SCAND3 (Homo sapiens): relations recorded in Comparative Toxicogenomics Database

SCAND3 is affected by (-)-epigallocatechin 3-gallate [PMID 22079256]; 2,2',5,5'-tetrachlorobiphenyl [PMID 36804509]; 2,3,7,8-tetrachlorodibenzodioxine [PMID 22574217]; 4,4'-sulfonyldiphenol [PMID 31601247]; acrylamide [PMID 32763439]; avobenzone [PMID 31016361]; benzo[a]pyrene [PMID 21632981, 27901495]; bisphenol A [PMID 31601247]; bisphenol F [PMID 31601247]; chromium(6+) [PMID 30690063]; crocidolite asbestos [PMID 29523930]; cyclosporin A [PMID 20106945]; formaldehyde [PMID 23649840]; fulvestrant [PMID 31601247]; iron dichloride [PMID 35984750]; methyl methanesulfonate [PMID 23649840]; methylisothiazolinone [PMID 31629900]; potassium chromate [PMID 22079256, 22714537]; quercetin [PMID 21632981]; urethane [PMID 28818685]; valproic acid [PMID 29154799].